Siremadlin succinate (USAN)
KEGG drug D12418

Properties:
Formula: C26H24Cl2N6O4. C4H6O4
Exact mass: 672.1502
Mol weight: 673.50

Efficacy:
Antineoplasitc, MDM2 inhibitor

Targets:
MDM2

Pathways of the targets:
p53 signaling pathway (hsa04115)
Ubiquitin mediated proteolysis (hsa04120)

Classification:
Target-based classification of drugs > Enzymes > Transferases (EC2) > E3 ubiquitin-protein ligase > MDM2

Comment:
Chemical structure group: DG03238

Cross-references:
CAS: 1638193-48-2
PubChem: 497620831
